# Sideroflexins

Organism: Homo sapiens
Source: MitoCarta3.0 (Rath et al. 2021, PMID:33174596)

Members (5):
- SFXN1 (sideroflexin 1): (inner membrane)
- SFXN2 (sideroflexin 2): (inner membrane)
- SFXN3 (sideroflexin 3): (inner membrane)
- SFXN4 (sideroflexin 4): (inner membrane)
- SFXN5 (sideroflexin 5): (inner membrane)

Parent terms: is a Small molecule transport
